Trk receptor signaling mediated by the MAPK pathway

Organism: Homo sapiens
Source: NCI-Nature Pathway Interaction Database mapktrkpathway

Outcomes:
- neuron apoptosis: inhibited by: MEF2C {active, phosphorylated residue}
- neuron apoptosis: positive regulators: neuron fate commitment
- neuron apoptosis: inhibited by: CREB1 {active, O-phospho-L-serine at 133}
- neuron projection morphogenesis: positive regulators: sELK1
- neuron projection morphogenesis: positive regulators: NESCA (RUSC1) {active, O-phospho-L-serine}
- neuron projection morphogenesis: positive regulators: Erk1-2-active (MAPK3) {active}
- neuron projection morphogenesis: positive regulators: CDK5R1/CDK5
- retrograde axon cargo transport: positive regulators: EHD4 {active}
- retrograde axon cargo transport: positive regulators: receptor internalization

Steps (the source gives no order; links and order are inferred where one step's product is used by another):

(1)
MEKK2 (MAP3K2) -> MEKK2 (MAP3K2) {active}
Catalysed by: Rap1/GTP {active} [endosome]
Where:
  Rap1/GTP {active} = complex of RAP1, GTP
  RAP1 = any of RAP1B, RAP1A
Evidence (PubMed): 17003042
Next: step 2

(2)
MEK5 (MAP2K5) -> MEK5 (MAP2K5) {active, O-phospho-L-serine at 311, O-phospho-L-threonine at 315}
Catalysed by: MEKK2 (MAP3K2) {active}
Evidence (PubMed): 11073940
Next: step 3

(3) Transport with reaction
ERK5 (MAPK7) [plasma membrane] -> ERK5 (MAPK7) {active, O-phospho-L-threonine at 218, O4'-phospho-L-tyrosine at 220} [endosome]
Catalysed by: MEK5 (MAP2K5) {active, O-phospho-L-serine at 311, O-phospho-L-threonine at 315}
Positive regulators: the process retrograde axon cargo transport
Evidence (PubMed): 11544482, 15917464, 12011113
Next: step 4

(4) Transport
ERK5 (MAPK7) {active, O-phospho-L-threonine at 218, O4'-phospho-L-tyrosine at 220} [endosome] -> ERK5 (MAPK7) {active, O-phospho-L-threonine at 218, O4'-phospho-L-tyrosine at 220} [nucleus]
Evidence (PubMed): 11544482
Next: step 5, step 6

(5)
p90S6K (RPS6KA1) -> p90S6K (RPS6KA1) {active, O-phospho-L-serine at 221, O-phospho-L-threonine at 359, O-phospho-L-serine at 363, O-phospho-L-serine at 380, O-phospho-L-threonine at 573, O-phospho-L-serine at 732}
Compartment: nucleus
Catalysed by: ERK5 (MAPK7) {active, O-phospho-L-threonine at 218, O4'-phospho-L-tyrosine at 220}
Evidence (PubMed): 11544482
Next: step 17

(6)
MEF2C -> MEF2C {active, phosphorylated residue}
Compartment: nucleus
Catalysed by: ERK5 (MAPK7) {active, O-phospho-L-threonine at 218, O4'-phospho-L-tyrosine at 220}
Evidence (PubMed): 17003042, 12826611
Next: step 30, neuron apoptosis

(7)
RAF1 -> RAF1 {active, O-phospho-L-threonine at 268, O-phospho-L-serine at 621}
Compartment: cytoplasm
Catalysed by: RAS family/GDP {active} [plasma membrane]
Where:
  RAS family/GDP {active} = complex of RAS family, GTP
  RAS family = any of H-RAS isoform 2 (HRAS), K-RAS isoform 2A (KRAS), H-RAS isoform 1 (HRAS), K-RAS isoform 2B (KRAS), N-RAS (NRAS)
Evidence (PubMed): 1386920
Next: step 8

(8)
MEK1 (MAP2K1) -> MEK1 (MAP2K1) {active, O-phospho-L-serine at 218, O-phospho-L-serine at 222}
Compartment: cytoplasm
Catalysed by: RAF1 {active, O-phospho-L-threonine at 268, O-phospho-L-serine at 621}
Evidence (PubMed): 8394352
Next: step 22, step 11

(9)
MEK1 (MAP2K1) -> MEK1 (MAP2K1) {active, O-phospho-L-serine at 218, O-phospho-L-serine at 222}
Compartment: cytoplasm
Catalysed by: BRAF {active, O-phospho-L-threonine at 373}
Evidence (PubMed): 9560161
Next: step 22, step 11

(10)
MEK1 (MAP2K1) -> MEK1 (MAP2K1) {active, O-phospho-L-serine at 218, O-phospho-L-serine at 222}
Compartment: cytoplasm
Catalysed by: PKC delta (PRKCD) {active} [plasma membrane]
Evidence (PubMed): 10330161
Next: step 22, step 11

(11)
Erk1-2 -> Erk1-2-active (MAPK3) {active}
Catalysed by: MEK1 (MAP2K1) {active, O-phospho-L-serine at 218, O-phospho-L-serine at 222} [cytoplasm]
Where:
  Erk1-2 = any of Erk1 (MAPK3), Erk2 (MAPK1)
  Erk1-2-active (MAPK3) {active} = any of Erk1 (MAPK3) {active, O-phospho-L-threonine at 201, O4'-phospho-L-tyrosine at 203}, Erk2 (MAPK1) {active, O-phospho-L-threonine at 182, O4'-phospho-L-tyrosine at 184}
Evidence (PubMed): 9560161
Next: step 18, step 15, step 12, step 20, step 16, neuron projection morphogenesis

(12) Gene expression
Product: EGR1
Compartment: nucleus
Positive regulators: Erk1-2-active (MAPK3) {active}
Evidence (PubMed): 11331872, 11150318
Next: step 13

(13) Gene expression
Product: CDK5R1
Positive regulators: EGR1 [nucleus]
Evidence (PubMed): 11331872
Next: step 14

(14) Complex assembly
CDK5 + CDK5R1 -> CDK5R1/CDK5
Where:
  CDK5R1/CDK5 = complex of CDK5R1, CDK5
Evidence (PubMed): 11331872
Next: neuron projection morphogenesis

(15)
MSK1 (RPS6KA5) -> MSK1 (RPS6KA5) {active, phosphorylated residue}
Catalysed by: Erk1-2-active (MAPK3) {active}
Evidence (PubMed): 9687510
Next: step 27

(16)
p90S6K (RPS6KA1) -> p90S6K (RPS6KA1) {active, O-phospho-L-serine at 221, O-phospho-L-threonine at 359, O-phospho-L-serine at 363, O-phospho-L-serine at 380, O-phospho-L-threonine at 573, O-phospho-L-serine at 732}
Compartment: nucleus
Catalysed by: Erk1-2-active (MAPK3) {active}
Evidence (PubMed): 8387505
Next: step 17

(17)
CREB1 -> CREB1 {active, O-phospho-L-serine at 133}
Compartment: nucleus
Catalysed by: p90S6K (RPS6KA1) {active, O-phospho-L-serine at 221, O-phospho-L-threonine at 359, O-phospho-L-serine at 363, O-phospho-L-serine at 380, O-phospho-L-threonine at 573, O-phospho-L-serine at 732}
Evidence (PubMed): 9528766, 11544482
Next: step 30, neuron apoptosis

(18)
ELK1 -> ELK1 {active, O-phospho-L-serine at 324, O-phospho-L-threonine at 336, O-phospho-L-serine at 383, O-phospho-L-serine at 389, O-phospho-L-serine at 422}
Compartment: nucleus
Catalysed by: Erk1-2-active (MAPK3) {active}
Evidence (PubMed): 7889942
Next: step 19, step 21

(19) Gene expression
Product: Fos
Compartment: cytoplasm
Positive regulators: SRF [nucleus] | ELK1 {active, O-phospho-L-serine at 324, O-phospho-L-threonine at 336, O-phospho-L-serine at 383, O-phospho-L-serine at 389, O-phospho-L-serine at 422} [nucleus]
Evidence (PubMed): 7889942

(20)
sELK1 -> sELK1
Compartment: nucleus
Catalysed by: Erk1-2-active (MAPK3) {active}
Evidence (PubMed): 11050086
Next: step 21, neuron projection morphogenesis

(21) Complex assembly
sELK1 [nucleus] + ELK1 {active, O-phospho-L-serine at 324, O-phospho-L-threonine at 336, O-phospho-L-serine at 383, O-phospho-L-serine at 389, O-phospho-L-serine at 422} [nucleus] -> ELK1/sELK1 {inactive} [cytoplasm]
Where:
  ELK1/sELK1 {inactive} = complex of ELK1 {O-phospho-L-serine at 324, O-phospho-L-threonine at 336, O-phospho-L-serine at 383, O-phospho-L-serine at 389, O-phospho-L-serine at 422}, sELK1
Evidence (PubMed): 11050086

(22) Transport with reaction
NESCA (RUSC1) [cytoplasm] -> NESCA (RUSC1) {active, O-phospho-L-serine} [nuclear envelope]
Catalysed by: MEK1 (MAP2K1) {active, O-phospho-L-serine at 218, O-phospho-L-serine at 222} [cytoplasm]
Evidence (PubMed): 15024033
Next: neuron projection morphogenesis

(23)
MKK3-MKK6 -> MKK3-MKK6-active (MAP2K3) {active}
Catalysed by: BRAF {active, O-phospho-L-threonine at 373} [cytoplasm]
Where:
  MKK3-MKK6 = any of MKK3 (MAP2K3), MKK6 (MAP2K6)
  MKK3-MKK6-active (MAP2K3) {active} = any of MKK3 (MAP2K3) {O-phospho-L-serine at 218, O-phospho-L-threonine at 222}, MKK6 (MAP2K6) {O-phospho-L-serine at 207, O-phospho-L-threonine at 211}
Evidence (PubMed): 16157584
Next: step 24

(24)
p38 alpha (MAPK14) -> p38 alpha (MAPK14) {active, O-phospho-L-threonine at 180, O4'-phospho-L-tyrosine at 182}
Catalysed by: MKK3-MKK6-active (MAP2K3) {active}
Evidence (PubMed): 9528766, 16157584
Next: step 31, step 26, step 28

(25)
p38 alpha (MAPK14) -> p38 alpha (MAPK14) {active, O-phospho-L-threonine at 180, O4'-phospho-L-tyrosine at 182}
Catalysed by: MEK1 (MAP2K1) {active, O-phospho-L-serine at 217, O-phospho-L-serine at 221} [cytoplasm]
Evidence (PubMed): 16157584, 15632082
Next: step 31, step 26, step 28

(26)
MSK1 (RPS6KA5) -> MSK1 (RPS6KA5) {active, phosphorylated residue}
Catalysed by: p38 alpha (MAPK14) {active, O-phospho-L-threonine at 180, O4'-phospho-L-tyrosine at 182}
Evidence (PubMed): 9687510
Next: step 27

(27)
CREB1 -> CREB1 {active, O-phospho-L-serine at 133}
Compartment: nucleus
Catalysed by: MSK1 (RPS6KA5) {active, phosphorylated residue}
Evidence (PubMed): 9687510
Next: step 30, neuron apoptosis

(28)
MAPKAPK2 -> MAPKAPK2 {active, phosphorylated residue}
Catalysed by: p38 alpha (MAPK14) {active, O-phospho-L-threonine at 180, O4'-phospho-L-tyrosine at 182}
Evidence (PubMed): 9528766
Next: step 29

(29)
CREB1 -> CREB1 {active, O-phospho-L-serine at 133}
Compartment: nucleus
Catalysed by: MAPKAPK2 {active, phosphorylated residue}
Evidence (PubMed): 9528766
Next: step 30, neuron apoptosis

(30) Gene expression
Product: NT3 (NTF3)
Positive regulators: MEF2C {active, phosphorylated residue} [nucleus] | CREB1 {active, O-phospho-L-serine at 133} [nucleus]
Evidence (PubMed): 12917366

(31) Gene expression
Product: TRPV1
Positive regulators: p38 alpha (MAPK14) {active, O-phospho-L-threonine at 180, O4'-phospho-L-tyrosine at 182}
Evidence (PubMed): 12367506

(32)
BRAF -> BRAF {active, O-phospho-L-threonine at 373}
Compartment: cytoplasm
Catalysed by: Rap1/GTP {active} [endosome]
Evidence (PubMed): 9560161, 11278445

(33)
BRAF -> BRAF {active, O-phospho-L-threonine at 373}
Compartment: cytoplasm
Catalysed by: RIN/GTP {active}
Where:
  RIN/GTP {active} = complex of RIN (RIT2), GTP
Evidence (PubMed): 16157584

(34)
BRAF -> BRAF {active, O-phospho-L-threonine at 373}
Compartment: cytoplasm
Catalysed by: RIT1/GTP {active}
Where:
  RIT1/GTP {active} = complex of RIT1, GTP
Evidence (PubMed): 15632082

(35)
BRAF -> BRAF {active, O-phospho-L-threonine at 373}
Compartment: cytoplasm
Catalysed by: RAS family/GDP {active} [plasma membrane]
Evidence (PubMed): 1386920

Genes (34): BRAF, CDK5, CDK5R1, CREB1, EGR1, EHD4, ELK1, FOS, HRAS, KRAS, MAP2K1, MAP2K3, MAP2K5, MAP2K6, MAP3K2, MAPK1, MAPK14, MAPK3, MAPK7, MAPKAPK2, MEF2C, NRAS, NTF3, PRKCD, RAF1, RAP1A, RAP1B, RIT1, RIT2, RPS6KA1, RPS6KA5, RUSC1, SRF, TRPV1